Glycine biosynthesis in Buchnera aphidicola subsp. Cinara cedri (strain Cc)

Class: Amino-acid biosynthesis

Sub-pathway: glycine from L-serine
Step 1 of 1: Serine hydroxymethyltransferase, gene glyA (BCc_178), UniProt Q057P9, EC 2.1.2.1
  (6R)-5,10-methylene-5,6,7,8-tetrahydrofolate + glycine + H2O = (6S)-5,6,7,8-tetrahydrofolate + L-serine [RHEA:15481]
  Cofactors: pyridoxal 5'-phosphate
  Location: Cytoplasm
  Function: Catalyzes the reversible interconversion of serine and glycine with tetrahydrofolate (THF) serving as the one-carbon carrier. This reaction serves as the major source of one-carbon groups required for the biosynthesis of purines, thymidylate, methionine, and other important biomolecules. Also exhibits THF-independent aldolase activity toward beta-hydroxyamino acids, producing glycine and aldehydes, via a retro-aldol mechanism.
  Evidence for the pathway: by sequence model
